# mmu-miR-93-5p (part 2 of 2)

Organism: Mus musculus
Source: DIANA-TarBase

Targets supported by HITS-CLIP, continued:
Nfe2l1, Nfe2l2, Nfia, Nfib, Nfic, Nfil3, Nfix, Nfkb1, Nfkb2, Nfkbia, Nfkbiz, Nfrkb, Nfs1, Nfu1, Nfx1, Nfxl1, Nfya, Nfyc, Ngdn, Ngrn, Nherf1, Nhlrc2, Nhsl3, Niban1, Niban2,
Nicn1, Nid1, Nif3l1, Nin, Nipa2, Nipal3, Nipbl, Nipsnap3b, Nisch, Nit1, Nkap, Nkrf, Nktr, Nkx2-5, Nlk, Nln, Nlrc5, Nmd3, Nme1, Nme7, Nmi, Nmnat3, Nmral1, Nmt1, Nmt2,
Nnt, Noazfp, Noct, Nol10, Nol11, Nol12, Nol4l, Nol6, Nolc1, Nom1, Nono, Nop14, Nop16, Nop56, Nop58, Nop9, Nos2, Nosip, Notch1, Notch2, Npas2, Npat, Npc1, Npepps, Nploc4,
Npm1, Nppa, Nptn, Nr1d2, Nr1h2, Nr1h3, Nr2c1, Nr2c2, Nr2f2, Nr3c1, Nr3c2, Nr4a1, Nr4a2, Nr4a3, Nr6a1, Nrap, Nras, Nrbp1, Nrdc, Nrde2, Nrip1, Nrn1, Nrp1, Nrp2, Nrros,
Nrtn, Nsd1, Nsd2, Nsd3, Nsfl1c, Nsg2, Nsmaf, Nsun2, Nsun4, Nsun6, Nt5c3, Nt5dc1, Nt5dc2, Nt5dc3, Ntan1, Ntaq1, Ntn1, Ntng2, Nuak2, Nub1, Nucb1, Nucks1, Nucleolin, Nudcd2, Nudt1,
Nudt12, Nudt3, Nudt5, Nufip1, Nufip2, Numa1, Numb, Nup107, Nup133, Nup153, Nup155, Nup160, Nup188, Nup205, Nup210, Nup214, Nup35, Nup37, Nup42, Nup43, Nup50, Nup54, Nup62, Nup85, Nup88,
Nup98, Nvl, Nxf1, Nxn, Nxpe2, Nxpe3, Oaf, Oard1, Oas2, Oas3, Oat, Obi1, Obscn, Ociad1, Ocln, Ocrl, Oga, Ogdh, Ogfod1, Ogfod2, Ogfod3, Ogfr, Ogfrl1, Ogn, Ogt,
Oit3, Ola1, Olfm1, Olfml2b, Olfml3, Onecut1, Onecut2, Opa1, Optn, Orai1, Orai3, Orc2, Orc3, Orc5, Orc6, Ormdl1, Osbp, Osbp2, Osbpl11, Osbpl1a, Osbpl2, Osbpl3, Osbpl8, Osbpl9, Osgin1,
Osm, Ostf1, Otub1, Otud1, Otud7b, Otulinl, Ovca2, Oxa1l, Oxct1, Oxnad1, Oxr1, Oxsm, Oxsr1, P2rx4, P2rx7, P2ry1, P2ry10, P2ry10b, P2ry12, P2ry6, P4ha1, P4hb, Pabpc1, Pacs1, Pacs2,
Pacsin2, Pacsin3, Paf1, Pafah1b1, Pafah1b2, Pag1, Pah, Paics, Paip2, Paip2b, Pak1ip1, Pak2, Pak4, Pakap, Palb2, Pald1, Palld, Pals1, Pals2, Pam, Pan2, Pan3, Pank1, Pank2, Pank3,
Pank4, Panx1, Papola, Papolg, Papss2, Paqr7, Paqr9, Pard6b, Parg, Park7, Parm1, Parn, Parp1, Parp10, Parp12, Parp14, Parp4, Parp6, Parp9, Parpbp, Parva, Parvb, Parvg, Pask, Patj,
Patl1, Patz1, Pax5, Paxbp1, Paxip1, Pbk, Pbrm1, Pbx2, Pcbp1, Pcbp2, Pccb, Pcdh7, Pcdhgc3, Pced1a, Pcf11, Pcgf2, Pcgf3, Pcgf5, Pcif1, Pck1, Pclaf, Pcm1, Pcmt1, Pcmtd2, Pcna,
Pcnp, Pcnt, Pcnx1, Pcp4l1, Pctp, Pcx, Pcyox1, Pcyt1a, Pcyt1b, Pcyt2, Pdcd11, Pdcd1lg2, Pdcd4, Pdcd6, Pdcd6ip, Pdcd7, Pdcl, Pde12, Pde2a, Pde3a, Pde3b, Pde4a, Pde4b, Pde4d, Pde4dip,
Pde5a, Pde7a, Pde8a, Pdgfa, Pdgfb, Pdha1, Pdhb, Pdhx, Pdia3, Pdia4, Pdia5, Pdia6, Pdik1l, Pdk1, Pdk2, Pdk3, Pdk4, Pdlim5, Pdp2, Pdpk1, Pdpr, Pds5a, Pds5b, Pdxdc1, Pdxk,
Pdzd8, Pea15a, Peak1, Pecam1, Pecr, Pef1, Peli1, Pelp1, Penk, Pepd, Per1, Per3, Pes1, Pex13, Pex2, Pex3, Pex5, Pex6, Pfas, Pfdn1, Pfdn4, Pfdn5, Pfkfb3, Pfkl, Pfkm,
Pfkp, Pgam2, Pgap1, Pgap2, Pgd, Pggt1b, Pgk1, Pgls, Pglyrp2, Pgm1, Pgm2l1, Pgm3, Pgm5, Pgp, Pgrmc1, Pgrmc2, Pgs1, Phactr2, Phactr4, Phaf1, Phb2, Phc2, Phc3, Pheta1, Phf1,
Phf12, Phf13, Phf2, Phf20, Phf20l1, Phf21a, Phf23, Phf3, Phf5a, Phf6, Phf8, Phip, Phka2, Phkb, Phkg2, Phlda1, Phldb1, Phlpp1, Phlpp2, Phpt1, Phtf1, Phtf2, Phyh, Pi4k2b, Pi4ka,
Pi4kb, Pias1, Pias2, Pias4, Pibf1, Picalm, Pid1, Pif1, Pigc, Pigf, Pigg, Pigm, Pigq, Pigr, Pigu, Pigx, Pik3ap1, Pik3c2a, Pik3c2b, Pik3c3, Pik3ca, Pik3cb, Pik3cd, Pik3cg, Pik3ip1,
Pik3r1, Pik3r3, Pik3r4, Pikfyve, Pim1, Pim3, Pink1, Pinx1, Pip4k2a, Pip4k2b, Pip4p2, Pip5k1a, Pip5k1b, Pip5k1c, Pipox, Pir, Pirb, Pirt, Pisd, Pitpnb, Pitpnc1, Pitpnm2, Pja2, Pkd1, Pklr,
Pkm, Pkmyt1, Pkn1, Pkn2, Pknox1, Pkp2, Pkp4, Pla2g12a, Pla2g4a, Pla2g6, Pla2r1, Plaa, Plaat3, Plagl1, Plagl2, Plau, Plbd1, Plcb2, Plcd1, Plce1, Plcg1, Plcl2, Plcxd2, Pld1, Plec,
Plek, Plekha1, Plekha3, Plekha7, Plekha8, Plekhj1, Plekhm1, Plekhm2, Plekhm3, Plekho2, Plg, Plin2, Plin3, Plk2, Plk4, Plod2, Plpp3, Plrg1, Pls3, Plscr3, Plscr4, Pltp, Plxdc1, Plxdc2, Plxna1,
Plxna2, Plxna3, Plxnb2, Plxnc1, Plxnd1, Pm20d2, Pmepa1, Pmf1, Pml, Pmm2, Pmpca, Pmpcb, Pnisr, Pnkd, Pnn, Pnp, Pnpla2, Pnpla8, Pnpo, Pnpt1, Pnrc1, Podnl1, Podxl, Pofut1, Pogk,
Poglut1, Poglut3, Pogz, Pola1, Pola2, Poldip2, Pole, Pole2, Pole3, Polg, Polg2, Polh, Polk, Poll, Polq, Polr1a, Polr1c, Polr1e, Polr2a, Polr2b, Polr2h, Polr2j, Polr2m, Polr3a, Polr3b,
Polr3c, Polr3e, Polr3f, Polr3g, Polr3gl, Polr3k, Pom121, Pomk, Pon1, Pon2, Pon3, Pot1a, Pou2f1, Pou2f2, Ppa1, Ppard, Ppargc1a, Ppat, Ppfia1, Ppfibp1, Pphln1, Ppib, Ppig, Ppih, Ppil2,
Ppil3, Ppil4, Ppip5k2, Ppm1a, Ppm1b, Ppm1f, Ppm1g, Ppm1h, Ppm1k, Ppm1l, Ppme1, Ppox, Ppp1ca, Ppp1cb, Ppp1cc, Ppp1r10, Ppp1r11, Ppp1r12a, Ppp1r12b, Ppp1r12c, Ppp1r13b, Ppp1r14c, Ppp1r16b, Ppp1r18, Ppp1r21,
Ppp1r3a, Ppp1r3b, Ppp1r3e, Ppp1r3g, Ppp1r9a, Ppp2ca, Ppp2cb, Ppp2r2a, Ppp2r3a, Ppp2r5a, Ppp2r5c, Ppp2r5e, Ppp3ca, Ppp3cb, Ppp3cc, Ppp3r1, Ppp4c, Ppp4r1, Ppp4r2, Ppp4r3a, Ppp4r3b, Ppp6c, Ppp6r1, Ppp6r3, Ppt1,
Pptc7, Ppwd1, Prag1, Prc1, Prdm1, Prdm16, Prdm4, Prdx2, Prdx3, Prdx5, Prdx6, Prelid2, Prelid3b, Prep, Prepl, Prex1, Prex2, Prim1, Prim2, Prkaa1, Prkaa2, Prkab2, Prkaca, Prkacb, Prkag1,
Prkag2, Prkar1a, Prkar2a, Prkca, Prkcb, Prkcd, Prkce, Prkch, Prkcq, Prkcsh, Prkd3, Prkdc, Prkx, Prlr, Prmt2ip, Prmt5, Prmt6, Prmt9, Prnp, Proc, Prodh2, Prorsd1, Pros1, Proser1, Proser2,
Prox1, Prpf18, Prpf19, Prpf3, Prpf38a, Prpf39, Prpf40a, Prpf6, Prps1, Prps1l3, Prps2, Prr11, Prr12, Prr13, Prr14, Prr14l, Prr15, Prrc1, Prrc2a, Prrc2b, Prrc2c, Prrg1, Prune2, Prxl2c, Psap,
Psd3, Psd4, Psen1, Psen2, Psip1, Psma1, Psma2, Psma3, Psma4, Psma6, Psma7, Psmb2, Psmb4, Psmb9, Psmc2, Psmc4, Psmc5, Psmc6, Psmd1, Psmd11, Psmd12, Psmd13, Psmd2, Psmd3, Psmd4,
Psmd6, Psmd8, Psme1, Psme2b, Psme3, Psme4, Psmf1, Psmg1, Pspc1, Psph, Pstpip2, Ptafr, Ptar1, Ptbp1, Ptbp2, Ptbp3, Ptcd1, Ptcd3, Ptch1, Ptdss1, Ptdss2, Pten, Pter, Ptger4, Ptgfrn,
Ptgr2, Ptk2, Ptk2b, Ptma, Ptp4a1, Ptp4a2, Ptpn1, Ptpn11, Ptpn12, Ptpn13, Ptpn2, Ptpn3, Ptpn4, Ptpn7, Ptpn9, Ptprb, Ptprc, Ptprd, Ptpre, Ptprf, Ptprg, Ptprj, Ptprk, Ptpro, Ptrh2,
Pts, Puf60, Pum1, Pum2, Pura, Purb, Pus10, Pvr, Pwwp2a, Pwwp3a, Pxdn, Pxk, Pxmp2, Pygb, Pygl, Pygm, Pygo2, Pyroxd2, Pzp2, Qars1, Qki, Qpct, Qrich1, Qser1, Qsox1,
Qsox2, R3hcc1l, R3hdm1, R3hdm2, Rab10, Rab11a, Rab11b, Rab11fip1, Rab11fip2, Rab12, Rab14, Rab18, Rab1a, Rab1b, Rab21, Rab22a, Rab23, Rab2a, Rab33b, Rab39a, Rab3a, Rab3gap2, Rab3il1, Rab40c, Rab43,
Rab5b, Rab5c, Rab6a, Rab6b, Rab7, Rab7b, Rab8a, Rab8b, Rabac1, Rabep1, Rabgap1, Rabggta, Rabggtb, Rabl2, Rabl6, Rac1, Racgap1, Rad17, Rad18, Rad21, Rad23b, Rad50, Rad51b, Rad54b, Rad54l,
Rad54l2, Rad9a, Rai1, Rala, Ralbp1, Ralgapa2, Ralgapb, Ralgps1, Ralgps2, Raly, Ranbp10, Ranbp2, Ranbp3, Ranbp9, Rap1b, Rap1gap2, Rap1gds1, Rap2c, Rapgef1, Rapgef2, Rapgef4, Rapgef6, Rapgefl1, Raph1, Rara,
Rarres2, Rars1, Rars2, Rasa1, Rasa2, Rasa3, Rasa4, Rasal2, Rasal3, Rasd1, Rasgef1a, Rasgef1b, Rasgrp1, Rasgrp2, Rasl11b, Rassf2, Rassf3, Rassf4, Rassf5, Raver1, Rb1, Rb1cc1, Rbbp6, Rbbp7, Rbbp9,
Rbl1, Rbl2, Rbm12, Rbm12b2, Rbm14, Rbm15, Rbm15b, Rbm18, Rbm20, Rbm22, Rbm24, Rbm25, Rbm26, Rbm27, Rbm33, Rbm39, Rbm4, Rbm5, Rbm6, Rbm8a, Rbms1, Rbp4, Rbpj, Rbsn, Rc3h1,
Rc3h2, Rcan3, Rcbtb1, Rcbtb2, Rcc1, Rchy1, Rcn1, Rcn2, Rcor1, Rdh10, Rdh7, Rdx, Reck, Reep5, Rel, Rela, Relch, Rell1, Reln, Rere, Resf1, Ret, Retreg1, Retreg2, Retreg3,
Rev3l, Rex1bd, Rexo1, Rexo2, Rfc2, Rfc3, Rfng, Rfwd3, Rfx1, Rfx3, Rfx5, Rfx7, Rgcc, Rgl2, Rgmb, Rgn, Rgs10, Rgs12, Rgs19, Rgs2, Rgs5, Rhbdd2, Rhbdf2, Rhob, Rhobtb1,
Rhoc, Rhoq, Rhot1, Rhot2, Ric1, Ric8b, Rictor, Rif1, Rigi, Rinl, Rint1, Riok3, Riox1, Riox2, Ripk1, Ripor2, Rlf, Rlim, Rmdn1, Rmdn3, Rmi1, Rmi2, Rmnd5a, Rmnd5b, Rnase4,
Rnaseh2a, Rnaseh2b, Rnasek, Rnd3, Rnf10, Rnf103, Rnf11, Rnf111, Rnf114, Rnf115, Rnf121, Rnf122, Rnf128, Rnf13, Rnf130, Rnf138, Rnf139, Rnf141, Rnf144b, Rnf145, Rnf146, Rnf149, Rnf150, Rnf152, Rnf157,
Rnf166, Rnf167, Rnf168, Rnf169, Rnf181, Rnf19a, Rnf19b, Rnf2, Rnf20, Rnf213, Rnf216, Rnf217, Rnf220, Rnf24, Rnf26, Rnf38, Rnf41, Rnf44, Rnf5, Rnf6, Rnf7, Rnf8, Rnft2, Rngtt, Rnh1,
Rnls, Rnmt, Ro60, Rock1, Rock2, Rogdi, Rora, Rp2, Rpa1, Rpa2, Rpap3, Rpe, Rpf1, Rpf2, Rpia, Rpl15, Rpl22, Rpl4, Rpl7l1, Rpl9, Rpn1, Rpn2, Rpp30, Rpp38, Rprd2,
Rps13, Rps14, Rps15a, Rps20, Rps26, Rps27l, Rps3, Rps5, Rps6ka1, Rps6ka3, Rps6ka4, Rps6ka5, Rps6kb1, Rps6kc1, Rptor, Rpusd4, Rraga, Rragc, Rragd, Rras, Rreb1, Rrm1, Rrm2, Rrn3, Rrp1,
Rrp1b, Rsad2, Rsbn1, Rsbn1l, Rsf1, Rsl1d1, Rspry1, Rsrc2, Rsrp1, Rsu1, Rtca, Rtcb, Rtn3, Rtn4, Rtp4, Rtraf, Rttn, Rubcn, Rufy2, Rundc1, Runx1, Runx1t1, Runx2, Runx3, Ruvbl2,
Rwdd4a, Rxra, Rxrg, Rxylt1, Ryk, Ryr2, S100pbp, S1pr1, Sack1g, Sacm1l, Sacs, Safb, Safb2, Sall4, Samd1, Samd10, Samd12, Samd8, Samd9l, Samhd1, Samm50, Samtor, Sanbr, Sap130, Sar1a,
Sar1b, Saraf, Sardh, Sars1, Sart1, Sash3, Sass6, Sat1, Satb1, Sbno1, Sbno2, Sc5d, Scaf11, Scaf4, Scaf8, Scai, Scamp1, Scamp2, Scarb2, Sccpdh, Scd2, Scfd1, Scfd2, Scml4, Scn4a,
Scn5a, Scoc, Scp2, Scpep1, Scrn3, Scyl1, Scyl2, Scyl3, Sdad1, Sdc1, Sdc4, Sdcbp, Sdccag8, Sdf2, Sdf4, Sdha, Sdhaf1, Sdhb, Sdhc, Sdhd, Sdr39u1, Sds, Sdsl, Sec11a, Sec14l1,
Sec14l4, Sec16a, Sec16b, Sec22a, Sec22b, Sec23a, Sec23b, Sec23ip, Sec24a, Sec24b, Sec24c, Sec24d, Sec61b, Sec62, Sec63, Secisbp2l, Seh1l, Sel1l, Selenbp1, Selenof, Selenoh, Selenoi, Selenop, Selenos, Selenot,
Sell, Selp, Sema4b, Sema4c, Sema4d, Sema4f, Sema6d, Sema7a, Senp1, Senp2, Senp5, Senp6, Senp7, Sephs1, Sephs2, Sepsecs, Septin1, Septin10, Septin11, Septin2, Septin5, Septin6, Septin7, Septin9, Serbp1,
Serf2, Serhl, Serinc1, Serinc3, Serinc5, Serp1, Serpina10, Serpina12, Serpina1b, Serpina1d, Serpina1e, Serpina3k, Serpina3m, Serpinb6a, Serpinb6b, Serpinc1, Serpind1, Serpine1, Serpine2, Serpinh1, Sertad1, Sertad2, Sesn1, Sesn3, Sestd1,
Setbp1, Setd1b, Setd2, Setd5, Setd7, Setdb1, Setx, Sf1, Sf3a2, Sf3a3, Sf3b1, Sf3b2, Sf3b3, Sf3b6, Sfi1, Sfmbt2, Sfpq, Sft2d2, Sft2d3, Sfxn3, Sfxn5, Sgcb, Sgcg, Sgk1, Sgk2,
Sgk3, Sgms1, Sgpp1, Sh2b3, Sh2d3c, Sh3bgrl, Sh3bgrl2, Sh3bp4, Sh3bp5, Sh3gl3, Sh3glb1, Sh3kbp1, Sh3pxd2a, Sh3rf1, Shank2, Sharpin, Shc4, Shcbp1, Shisa5, Shoc2, Shprh, Shtn1, Siah1a, Siah2, Sidt2,
Sigirr, Siglec1, Sigmar1, Sik1, Sik2, Sik3, Sike1, Sin3a, Sin3b, Sipa1l1, Sipa1l3, Sirpa, Sirt1, Sirt4, Sirt7, Siva1, Skap2, Ski, Skic3, Skida1, Skp1, Skp2, Sla, Slain1, Slain2,
Slbp, Slc10a1, Slc10a7, Slc11a1, Slc11a2, Slc12a2, Slc12a6, Slc12a7, Slc16a1, Slc16a10, Slc16a12, Slc16a2, Slc16a3, Slc16a6, Slc17a2, Slc17a6, Slc17a8, Slc18a2, Slc19a2, Slc1a2, Slc1a4, Slc20a1, Slc22a23, Slc22a3, Slc22a7,
Slc23a2, Slc25a10, Slc25a11, Slc25a12, Slc25a13, Slc25a15, Slc25a16, Slc25a17, Slc25a20, Slc25a22, Slc25a23, Slc25a25, Slc25a26, Slc25a28, Slc25a3, Slc25a32, Slc25a36, Slc25a37, Slc25a39, Slc25a4, Slc25a40, Slc25a42, Slc25a44, Slc25a45, Slc25a46,
Slc25a47, Slc25a5, Slc25a51, Slc26a1, Slc26a10, Slc26a2, Slc27a2, Slc27a4, Slc27a5, Slc29a2, Slc2a1, Slc2a3, Slc2a6, Slc30a1, Slc30a5, Slc30a6, Slc30a7, Slc30a9, Slc31a1, Slc31a2, Slc33a1, Slc35a1, Slc35a4, Slc35a5, Slc35b1,
Slc35b2, Slc35b3, Slc35b4, Slc35c1, Slc35d1, Slc35d2, Slc35e1, Slc35f5, Slc35f6, Slc35g2, Slc36a1, Slc36a4, Slc37a2, Slc37a3, Slc37a4, Slc38a1, Slc38a2, Slc38a3, Slc38a4, Slc38a9, Slc39a10, Slc39a11, Slc39a14, Slc39a9, Slc3a1,
Slc40a1, Slc41a1, Slc41a2, Slc43a2, Slc43a3, Slc44a1, Slc44a2, Slc45a4, Slc46a1, Slc46a3, Slc48a1, Slc49a4, Slc4a1ap, Slc4a2, Slc4a3, Slc4a4, Slc4a7, Slc50a1, Slc52a2, Slc5a3, Slc61a1, Slc6a6, Slc6a7, Slc6a8, Slc71a2,
Slc72a1, Slc7a1, Slc7a2, Slc7a8, Slc8a1, Slc8b1, Slc9a1, Slc9a6, Slc9a7, Slc9a8, Slco1b2, Slco2a1, Slco2b1, Slco4a1, Slf1, Slf2, Slfn2, Slirp, Slk, Slmap, Slx1b, Slx4, Slx4ip, Smad1, Smad2,
Smad4, Smad5, Smad6, Smad7, Smap1, Smap2, Smarca2, Smarca4, Smarcad1, Smarcal1, Smarcc1, Smarcc2, Smarcd1, Smarcd2, Smc1a, Smc2, Smc3, Smc4, Smc6, Smchd1, Smcr8, Smdt1, Smg1, Smg6, Smg7,
Smim10l2a, Smim12, Smim14, Smim15, Smim7, Smim8, Smox, Smpd1, Smpd2, Smpdl3a, Smpdl3b, Smtnl2, Smu1, Smug1, Smurf2, Snapin, Snd1, Snn, Snrk, Snrnp200, Snrnp70, Snrpb, Snrpb2, Sntb1, Sntb2,
Snx12, Snx13, Snx16, Snx17, Snx18, Snx2, Snx25, Snx3, Snx30, Snx33, Snx4, Snx5, Snx8, Snx9, Soat1, Socs2, Socs3, Socs4, Socs5, Socs6, Socs7, Sod2, Son, Sorbs1, Sorbs2,
Sorbs3, Sorl1, Sos2, Sowahb, Sowahc, Sox18, Sox4, Sox6, Sox9, Sp1, Sp100, Sp2, Sp3, Spag5, Spag7, Spag9, Sparc, Sparcl1, Spart, Spast, Spata1, Spata13, Spata20, Spata2l, Spats2,
Spcs2, Spcs3, Specc1, Speg, Spen, Sphk2, Spice1, Spin1, Spin4, Spindoc, Spock2, Spop, Spopl, Spp1, Sppl2a, Sppl2b, Sppl3, Spr, Spred1, Spred3, Spring1, Sprtn, Spry1, Spry2, Spry4,
Spryd3, Spryd4, Spsb1, Sptan1, Sptb, Sptbn1, Sptbn2, Sptlc2, Sptssa, Spty2d1, Sqor, Sqstm1, Srbd1, Srcap, Srd5a3, Srebf1, Srebf2, Srek1, Srek1ip1, Srf, Srfbp1, Srgap2, Sri, Srp14, Srp68,
Srp72, Srp9, Srpk1, Srpk2, Srpra, Srprb, Srrm1, Srrm2, Srrt, Srsf1, Srsf10, Srsf11, Srsf2, Srsf4, Srsf6, Srsf7, Srsf9, Ss18, Ss18l1, Ssb, Ssbp2, Ssbp3, Ssh1, Ssh2, Ssh3,
Sspn, Ssr1, Ssr2, Ssr3, Ssrp1, St13, St3gal1, St3gal4, St3gal5, St6gal1, St6galnac2, St6galnac4, St8sia1, St8sia4, St8sia6, Stab1, Stag1, Stag2, Stam, Stambpl1, Stap1, Stard13, Stard4, Stard6, Stard7,
Stard9, Stat1, Stat2, Stat3, Stat4, Stat5a, Stat5b, Stau1, Stau2, Steap4, Steep1, Stil, Stim2, Stimate, Stip1, Stk11, Stk16, Stk17b, Stk26, Stk3, Stk35, Stk38, Stk38l, Stk39, Stk4,
Stom, Ston1, Ston2, Stox2, Stra6l, Strap, Strip1, Strip2, Strn, Strn3, Stt3a, Stx12, Stx16, Stx17, Stx6, Stx7, Stxbp1, Stxbp3, Stxbp5, Sub1, Sucla2, Suclg1, Suco, Suds3, Sufu,
Sugt1, Sulf2, Sult1d1, Sumf1, Sumo1, Sun1, Sun2, Suox, Supt16, Supt20, Supt3, Supt5, Supt6, Supt7l, Supv3l1, Surf4, Susd3, Susd6, Suv39h2, Suz12, Svil, Swap70, Swt1, Syce2, Syde1,
Syk, Sympk, Syncrip, Syne1, Syne2, Syne3, Syne4, Syngr2, Synj1, Synj2, Synpo2, Sypl1, Sys1, Syt11, Szrd1, Szt2, Tab2, Tab3, Tacc1, Tacc2, Tada1, Tada2b, Taf1, Taf12, Taf13,
Taf15, Taf1a, Taf1b, Taf3, Taf4, Taf4b, Taf5, Taf6, Taf9b, Tagln2, Tanc1, Tanc2, Tank, Taok1, Taok2, Taok3, Tap1, Tapt1, Tarbp1, Tarbp2, Tardbp, Tars1, Tars3, Tasor, Tasor2,
Tasp1, Tat, Tatdn2, Tax1bp1, Tbc1d1, Tbc1d10b, Tbc1d12, Tbc1d14, Tbc1d15, Tbc1d20, Tbc1d22a, Tbc1d22b, Tbc1d24, Tbc1d2b, Tbc1d30, Tbc1d31, Tbc1d32, Tbc1d5, Tbc1d7, Tbc1d8, Tbc1d8b, Tbc1d9, Tbc1d9b, Tbccd1, Tbcd,
Tbce, Tbcel, Tbck, Tbk1, Tbkbp1, Tbl1x, Tbl1xr1, Tbl2, Tbpl1, Tbrg1, Tbrg4, Tbx20, Tbx21, Tbx3, Tcaim, Tcea1, Tceanc, Tceanc2, Tcerg1, Tcf12, Tcf20, Tcf25, Tcf4, Tcirg1, Tcn2,
Tcp1, Tcp11l2, Tdp2, Tdrd3, Tdrd7, Tead1, Tecr, Tef, Tefm, Tent2, Tent4b, Tent5a, Tent5c, Tep1, Tepsin, Terf1, Terf2ip, Tes, Tes3-ps, Tet1, Tet2, Tet3, Tex10, Tex15, Tex2,
Tex261, Tex264, Tex30, Tfam, Tfap4, Tfb1m, Tfcp2, Tfdp1, Tfdp2, Tfe3, Tfeb, Tfg, Tfip11, Tfpi2, Tfr2, Tfrc, Tgds, Tgfb3, Tgfbi, Tgfbr1, Tgfbr2, Tgfbr3, Tgfbrap1, Tgif1, Tgm2,
Tgoln1, Tgs1, Thada, Thap1, Thap11, Thap12, Thap2, Thap4, Thbs4, Them4, Them6, Themis, Thoc1, Thoc2, Thoc3, Thoc6, Thoc7, Thop1, Thra, Thrap3, Thrb, Thumpd1, Thumpd3, Thy1, Tia1,
Tial1, Tiam1, Tiam2, Ticam1, Tigar, Timeless, Timm10, Timm44, Timm8b, Timp2, Timp3, Timp4, Tiparp, Tirap, Tjp2, Tjp3, Tk2, Tkfc, Tkt, Tlcd3a, Tlcd4, Tle4, Tlk1, Tln1, Tln2,
Tlr13, Tlr2, Tlr3, Tlr4, Tm2d2, Tm6sf1, Tm7sf2, Tm7sf3, Tm9sf2, Tm9sf3, Tm9sf4, Tmbim1, Tmbim4, Tmbim6, Tmc6, Tmc8, Tmcc1, Tmcc3, Tmco1, Tmed3, Tmed4, Tmed5, Tmed8, Tmem101, Tmem106a,
Tmem106b, Tmem106c, Tmem109, Tmem117, Tmem123, Tmem126b, Tmem127, Tmem128, Tmem131, Tmem131l, Tmem135, Tmem143, Tmem147, Tmem154, Tmem161b, Tmem163, Tmem164, Tmem165, Tmem167, Tmem167b, Tmem168, Tmem170, Tmem170b, Tmem18, Tmem181a,
Tmem183a, Tmem184b, Tmem185b, Tmem205, Tmem214, Tmem230, Tmem234, Tmem243, Tmem245, Tmem248, Tmem256, Tmem258, Tmem263, Tmem38a, Tmem38b, Tmem39b, Tmem43, Tmem45a, Tmem50b, Tmem59, Tmem60, Tmem63a, Tmem64, Tmem65, Tmem67,
Tmem68, Tmem69, Tmem70, Tmem86a, Tmem87a, Tmem87b, Tmem94, Tmem97, Tmem9b, Tmf1, Tmod3, Tmpo, Tmppe, Tmprss6, Tmsb10, Tmtc2, Tmtc4, Tmub2, Tmx1, Tmx3, Tmx4, Tnfaip1, Tnfaip3, Tnfaip8, Tnfaip8l1,
Tnfaip8l2, Tnfrsf11a, Tnfrsf18, Tnfrsf19, Tnfrsf1a, Tnfrsf1b, Tnfrsf21, Tnfrsf22, Tnfrsf26, Tnfrsf4, Tnfsf11, Tnfsf12, Tnfsf14, Tnfsf9, Tnik, Tnks, Tnks2, Tnnc1, Tnnt2, Tnpo1, Tnpo2, Tnpo3, Tnrc18, Tnrc6a, Tnrc6b,
Tnrc6c, Tns1, Tns3, Tob1, Tob2, Tollip, Tomm20, Tomm22, Tomm6, Tomm70a, Top1, Top2a, Top2b, Topors, Tor1a, Tor1aip1, Tor1aip2, Tor1b, Tor4a, Tox, Tox4, Tpcn1, Tpd52, Tpi1, Tpm1,
Tpm3, Tpm4, Tpp2, Tpr, Tpst2, Tpx2, Tra2a, Tradd, Traf1, Traf3, Traf3ip2, Traf4, Traf6, Traf7, Trafd1, Trak1, Trak2, Tram1, Tram2, Trap1, Trappc10, Trappc11, Trappc12, Trappc13, Trappc3,
Trappc4, Trappc5, Trappc8, Trib1, Trib2, Trim23, Trim24, Trim25, Trim28, Trim30d, Trim33, Trim35, Trim36, Trim37, Trim41, Trim44, Trim55, Trim59, Trim6, Trim63, Trim8, Trio, Trip10, Trip11, Trip12,
Trip13, Trir, Trmt11, Trmt1l, Trmt2b, Trmt5, Trmt6, Trp53, Trp53bp1, Trp53i13, Trp53inp1, Trp53inp2, Trpc4ap, Trpm7, Trps1, Trrap, Trub2, Tsc1, Tsc2, Tsc22d1, Tsc22d2, Tsc22d3, Tsg101, Tshz1, Tsku,
Tsn, Tsnax, Tspan12, Tspan13, Tspan18, Tspan31, Tspan4, Tspan9, Tspo, Tspyl1, Tsr1, Tst, Tstd3, Ttc13, Ttc14, Ttc17, Ttc21b, Ttc3, Ttc33, Ttc39b, Ttc4, Ttc7, Ttc7b, Ttc9c, Tti1,
Ttk, Ttll12, Ttll4, Ttn, Ttpal, Ttr, Ttyh2, Tuba4a, Tubb4b, Tubb6, Tube1, Tubgcp5, Tubgcp6, Tusc2, Tut4, Tut7, Tvp23b, Twf1, Txlna, Txlnb, Txndc11, Txndc16, Txndc5, Txndc9, Txnrd1,
Tyms, U2surp, Uap1, Uba1, Uba2, Uba3, Uba6, Uba7, Ubac2, Ubald2, Ubap1, Ubap2, Ubap2l, Ubash3a, Ubash3b, Ubc, Ube2b, Ube2c, Ube2d1, Ube2d3, Ube2e1, Ube2e2, Ube2f, Ube2g1, Ube2h,
Ube2j1, Ube2k, Ube2q1, Ube2q2, Ube2w, Ube2z, Ube3a, Ube3b, Ube3c, Ube4a, Ube4b, Ubfd1, Ubl3, Ubl4a, Ubl7, Ubn1, Ubn2, Ubox5, Ubp1, Ubqln1, Ubqln2, Ubqln4, Ubr1, Ubr2, Ubr3,
Ubr4, Ubr5, Ubr7, Ubtf, Ubxn2b, Ubxn4, Ubxn7, Uchl5, Uck2, Ucp2, Uevld, Ufd1, Ufl1, Ufsp2, Ugcg, Ugdh, Uggt1, Ugp2, Ugt1a1, Ugt1a5, Ugt1a7c, Ugt2a3, Ugt2b34, Ugt2b36, Ugt3a1,
Ugt3a2, Uhmk1, Uhrf1, Uimc1, Ulk1, Ulk2, Umad1, Unc119b, Unc13b, Unc13d, Unc45b, Unc50, Unc93b1, Ung, Unkl, Uox, Upf1, Upf2, Uqcc1, Uqcc6, Uqcr10, Uqcrb, Uqcrc1, Uqcrc2, Uqcrh,
Urb1, Urb2, Urgcp, Uri1, Uroc1, Usf3, Uso1, Usp10, Usp12, Usp13, Usp14, Usp15, Usp19, Usp2, Usp21, Usp22, Usp24, Usp25, Usp28, Usp3, Usp32, Usp33, Usp34, Usp36, Usp37,
Usp38, Usp39, Usp4, Usp40, Usp42, Usp45, Usp46, Usp47, Usp48, Usp49, Usp5, Usp53, Usp6nl, Usp7, Usp8, Usp9x, Uspl1, Ust, Utp15, Utp18, Utp20, Utp23, Utp4, Utp6, Utrn,
Uty, Uvrag, Uxs1, Vamp1, Vamp2, Vamp3, Vangl1, Vapa, Vapb, Vasp, Vav3, Vbp1, Vcl, Vcpip1, Vcpkmt, Vdac1, Vdac2, Vegfa, Vezf1, Vgll4, Vim, Vipas39, Virma, Vkorc1l1, Vldlr,
Vma12, Vma21, Vmn1r66, Vmp1, Vps11, Vps13a, Vps13b, Vps13c, Vps13d, Vps25, Vps26a, Vps26c, Vps28, Vps29, Vps33a, Vps35, Vps35l, Vps37a, Vps37c, Vps39, Vps41, Vps4b, Vps50, Vps52, Vps53,
Vps54, Vrk1, Vrk3, Vsir, Vta1, Vtn, Vwa5a, Vwa8, Wac, Wapl, Wars1, Was, Wasf2, Washc4, Washc5, Wasl, Wbp11, Wbp1l, Wbp4, Wdcp, Wdfy2, Wdfy3, Wdfy4, Wdr1, Wdr11,
Wdr13, Wdr19, Wdr20, Wdr26, Wdr33, Wdr35, Wdr37, Wdr43, Wdr44, Wdr45, Wdr45b, Wdr47, Wdr48, Wdr59, Wdr6, Wdr7, Wdr75, Wdr82, Wdr89, Wee1, Wfs1, Wipf1, Wipf2, Wipf3, Wipi1,
Wipi2, Wiz, Wls, Wnk1, Wrn, Wrnip1, Wsb1, Wtap, Wwp1, Wwtr1, Xab2, Xaf1, Xbp1, Xdh, Xiap, Xirp1, Xirp2, Xk, Xpc, Xpnpep1, Xpnpep3, Xpo1, Xpo4, Xpo5, Xpo6,
Xpot, Xpr1, Xrcc1, Xrcc2, Xrcc4, Xrn1, Xrn2, Xtbd1, Xylb, Yaf2, Yars2, Yeats2, Yes1, Yif1b, Yipf1, Yipf2, Yipf3, Yipf4, Yipf6, Yme1l1, Yod1, Ypel2, Ypel3, Ypel4, Yrdc,
Ythdc1, Ythdc2, Ythdf2, Ythdf3, Ywhab, Ywhae, Ywhag, Ywhaz, Yy1, Zap70, Zbed6, Zbtb1, Zbtb10, Zbtb11, Zbtb16, Zbtb18, Zbtb20, Zbtb21, Zbtb24, Zbtb26, Zbtb33, Zbtb34, Zbtb35, Zbtb37, Zbtb38,
Zbtb39, Zbtb4, Zbtb41, Zbtb43, Zbtb44, Zbtb46, Zbtb6, Zbtb7a, Zbtb7b, Zbtb8os, Zbtb9, Zc3h10, Zc3h12d, Zc3h13, Zc3h14, Zc3h15, Zc3h4, Zc3h6, Zc3h7a, Zc3h7b, Zc3hav1, Zc3hc1, Zcchc2, Zcchc24, Zcchc4,
Zcchc7, Zcchc8, Zcrb1, Zdhhc1, Zdhhc13, Zdhhc15, Zdhhc16, Zdhhc17, Zdhhc18, Zdhhc20, Zdhhc21, Zdhhc3, Zdhhc7, Zdhhc8, Zdhhc9, Zeb1, Zeb2, Zer1, Zfand2a, Zfand3, Zfand5, Zfand6, Zfc3h1, Zfhx2, Zfhx3,
Zfp1, Zfp106, Zfp111, Zfp120, Zfp141, Zfp143, Zfp148, Zfp157, Zfp160, Zfp207, Zfp212, Zfp213, Zfp217, Zfp236, Zfp26, Zfp263, Zfp273, Zfp275, Zfp280b, Zfp280c, Zfp280d, Zfp281, Zfp282, Zfp296, Zfp317,
Zfp322a, Zfp326, Zfp346, Zfp354c, Zfp36, Zfp362, Zfp367, Zfp369, Zfp36l1, Zfp39, Zfp395, Zfp407, Zfp408, Zfp410, Zfp445, Zfp451, Zfp456, Zfp46, Zfp462, Zfp467, Zfp473, Zfp512, Zfp512b, Zfp513, Zfp516,
Zfp518a, Zfp518b, Zfp52, Zfp53, Zfp54, Zfp568, Zfp592, Zfp597, Zfp60, Zfp608, Zfp609, Zfp62, Zfp622, Zfp638, Zfp639, Zfp644, Zfp646, Zfp65, Zfp652, Zfp654, Zfp664, Zfp677, Zfp687, Zfp689, Zfp703,
Zfp704, Zfp706, Zfp707, Zfp708, Zfp709, Zfp729b, Zfp738, Zfp740, Zfp768, Zfp770, Zfp772, Zfp775, Zfp800, Zfp808, Zfp81, Zfp827, Zfp831, Zfp84, Zfp85, Zfp865, Zfp87, Zfp871, Zfp874a, Zfp874b, Zfp9,
Zfp90, Zfp91, Zfp933, Zfp948, Zfp961, Zfp974, Zfp992, Zfpm1, Zfr, Zfx, Zfyve16, Zfyve21, Zfyve9, Zhx1, Zhx2, Zhx3, Zim1, Zkscan1, Zkscan8, Zmiz1, Zmiz2, Zmpste24, Zmym1, Zmym2, Zmym4,
Zmym5, Zmynd11, Zmynd8, Znfx1, Zng1, Znhit1, Znrf1, Znrf2, Znrf3, Zpr1, Zranb1, Zranb2, Zrsr2, Zscan12, Zswim3, Zswim8, Zup1, Zwint, Zxdc, Zyg11a, Zyg11b, Zzef1, Zzz3

Targets supported by HITS-CLIP; qCLASH (73):
- Ago2 (argonaute RISC catalytic subunit 2)
- Agps (alkylglycerone phosphate synthase)
- Ankhd1 (ankyrin repeat and KH domain containing 1)
- Ankrd13c (ankyrin repeat domain 13c)
- Api5 (apoptosis inhibitor 5)
- Arhgap11a (Rho GTPase activating protein 11A)
- Atad2b (ATPase family, AAA domain containing 2B)
- Atg16l1 (autophagy related 16 like 1)
- Bcap29 (B cell receptor associated protein 29)
- Bmpr2 (bone morphogenetic protein receptor type 2)
- Bod1l (biorientation of chromosomes in cell division 1-like)
- Cand1 (cullin associated and neddylation disassociated 1)
- Cc2d1a (coiled-coil and C2 domain containing 1A)
- Ccnd1 (cyclin D1)
- Csnk1a1 (casein kinase 1, alpha 1)
- Dmxl1 (Dmx-like 1)
- Dusp2 (dual specificity phosphatase 2)
- Eea1 (early endosome antigen 1)
- Eef1g (eukaryotic translation elongation factor 1 gamma)
- Fancd2 (Fanconi anemia, complementation group D2)
- Farsb (phenylalanyl-tRNA synthetase, beta subunit)
- Fbxo22 (F-box protein 22)
- Gars1 (glycyl-tRNA synthetase 1)
- Gigyf1 (GRB10 interacting GYF protein 1)
- Gsk3b (glycogen synthase kinase 3 beta)
- Hif1an (hypoxia-inducible factor 1, alpha subunit inhibitor)
- Hmox1 (heme oxygenase 1)
- Kmt2d (lysine (K)-specific methyltransferase 2D)
- Mcm3ap (minichromosome maintenance complex component 3 associated protein)
- Med19 (mediator complex subunit 19)
- Mlh1 (mutL homolog 1)
- Mnt (max binding protein)
- Mtmr14 (myotubularin related protein 14)
- Ncbp3 (nuclear cap binding subunit 3)
- Nf1 (neurofibromin 1)
- Nhlrc3 (NHL repeat containing 3)
- Otud4 (OTU domain containing 4)
- Paip1 (polyadenylate binding protein-interacting protein 1)
- Pigo (phosphatidylinositol glycan anchor biosynthesis, class O)
- Plk3 (polo like kinase 3)
- Ppp1r15b (protein phosphatase 1, regulatory subunit 15B)
- Ppp1r8 (protein phosphatase 1, regulatory subunit 8)
- Prpf4b (pre-mRNA processing factor 4B)
- Prpf8 (pre-mRNA processing factor 8)
- Rab11fip3 (RAB11 family interacting protein 3 (class II))
- Rab3gap1 (RAB3 GTPase activating protein subunit 1)
- Rack1 (receptor for activated C kinase 1)
- Rad51c (RAD51 paralog C)
- Ralgapa1 (Ral GTPase activating protein, alpha subunit 1)
- Reep3 (receptor accessory protein 3)
- Rest (RE1-silencing transcription factor)
- Rras2 (RAS oncogene related 2)
- Sbf2 (SET binding factor 2)
- Sesn2 (sestrin 2)
- Sgpl1 (sphingosine phosphate lyase 1)
- Skil (SKI-like proto-oncogene)
- Slc3a2 (solute carrier family 3 (activators of dibasic and neutral amino acid transport), member 2)
- Smarca5 (SNF2 related chromatin remodeling ATPase 5)
- Snw1 (SNW domain containing 1)
- Snx27 (sorting nexin family member 27)
- Sos1 (SOS Ras/Rac guanine nucleotide exchange factor 1)
- Sp4 (trans-acting transcription factor 4)
- Spg11 (SPG11, spatacsin vesicle trafficking associated)
- Stc1 (stanniocalcin 1)
- Strbp (spermatid perinuclear RNA binding protein)
- Stt3b (STT3, subunit of the oligosaccharyltransferase complex, homolog B (S. cerevisiae))
- Togaram1 (TOG array regulator of axonemal microtubules 1)
- Txnip (thioredoxin interacting protein)
- Unk (unkempt family zinc finger)
- Usp31 (ubiquitin specific peptidase 31)
- Xpo7 (exportin 7)
- Zfp292 (zinc finger protein 292)
- Zfyve26 (zinc finger, FYVE domain containing 26)

Targets supported by qCLASH (19):
Morf4l1, Dnajc27, Ints1, Ltbp3, Ranbp6, Tcof1, Ube2o, Ppp2r1a, Ywhaq, Mtss1, Npc1l1, Anp32e, Tbc1d17, Slc24a3, Camk2n2, Brat1, Tom1l1, Klhl17, Cdsn
